MNXR187500: reaction in the MetaNetX namespace

Reaction: Reduced flavin + O2 + castasterone = Flavin + brassinolide + H2O
Not balanced or not checked.
Compounds:
- Reduced flavin (MNXM728242; seedM:cpd21035), C12H11N4O2*, charge 0, SMILES [*]N1C2=CC(C)=C(C)C=C2NC2C(=O)NC(=O)N=C21
- O2 (MNXM735438; chebi:15379), O2, charge 0, SMILES O=O
- castasterone (MNXM736443; chebi:23051), C28H48O5, charge 0, SMILES CC(C)[C@H](C)[C@@H](O)[C@H](O)[C@@H](C)[C@H]1CC[C@H]2[C@@H]3CC(=O)[C@H]4C[C@H](O)[C@H](O)C[C@]4(C)[C@H]3CC[C@]12C
- Flavin (MNXM729101; seedM:cpd11630), C12H9N4O2*, charge 0, SMILES [*]N1C2=CC(C)=C(C)C=C2N=C2C(=O)NC(=O)N=C21
- brassinolide (MNXM739698; chebi:28277), C28H48O6, charge 0, SMILES CC(C)[C@H](C)[C@@H](O)[C@H](O)[C@@H](C)[C@H]1CC[C@H]2[C@@H]3COC(=O)[C@H]4C[C@H](O)[C@H](O)C[C@]4(C)[C@H]3CC[C@]12C
- H2O (WATER; mnx:WATER), H2O, charge 0, SMILES [H]O[H]

The same reaction in each source database:
- ModelSEED rxn47541: O2 + Castasterone + Reduced flavin = H2O + H+ + Brassinolide + Flavin
